PPAN-P2RY11 (Homo sapiens): relations recorded in Comparative Toxicogenomics Database

PPAN-P2RY11 is affected by cidofovir anhydrous [PMID 25596134]; cisplatin [PMID 27392435]; clodronic acid [PMID 25596134]; dioxygen [PMID 25596134]; rotenone [PMID 29955902]; urethane [PMID 28818685]; valproic acid [PMID 29154799].